Reactions and enzymes of one metabolic pathway
- no enzyme assigned: glutathione + oxidized glutaredoxin = glutathione disulfide + reduced glutaredoxin
   note: natural substrates, generic
   ids: MetaCyc PRODISULFREDUCT-A-RXN
- no enzyme assigned: protein with a disulfide bond + reduced glutaredoxin = protein with reduced L-cysteine residues + oxidized glutaredoxin
   note: natural substrates, generic, protein
   ids: MetaCyc RXN0-7271
Gene names in square brackets are Swiss-Prot proteins with that EC number.

Pathway: glutathione-glutaredoxin redox reactions (MetaCyc pathway; reactions matched in BKMS-react)